# Demerecviridae putative replicative DNA helicase
KEGG ortholog K26871

## Functional classification
KEGG Orthology (KO) > Not Included in Pathway or Brite > Unclassified: genetic information processing > Viral proteins
